Dol-P-Man:Man(7)GlcNAc(2)-PP-Dol alpha-1,6-mannosyltransferase (gene ALG12, UniProt Q9BV10, HMDBP11609, locus 22q13.33); also called Asparagine-linked glycosylation protein 12 homolog, Dolichyl-P-Man:Man(7)GlcNAc(2)-PP-dolichyl-alpha-1,6-mannosyltransferase, Mannosyltransferase ALG12 homolog, Membrane protein SB87, hALG12

Organism: Homo sapiens
EC: 2.4.1.260
Specific function: Adds the eighth mannose residue in an alpha-1,6 linkage onto the dolichol-PP-oligosaccharide precursor (dolichol-PP-Man(7)GlcNAc(2)) required for protein glycosylation.

Reactions
Dolichyl phosphate D-mannose + D-Man-alpha-(1->2)-D-Man-alpha-(1->2)-D-Man-alpha-(1->3)-(D-Man-alpha-(1->2)-D-Man-alpha-(1->3)-D-Man-alpha-(1->6))-D-Man-beta-(1->4)-D-GlcNAc-beta-(1->4)-D-GlcNAc-diphosphodolichol = D-Man-alpha-(1->2)-D-Man-alpha-(1->2)-D-Man-alpha-(1->3)-(D-Man-alpha-(1->2)-D-Man-alpha-(1->3)-(D-Man-alpha-(1->6))-D-Man-alpha-(1->6))-D-Man-beta-(1->4)-D-GlcNAc-beta-(1->4)-D-GlcNAc-diphosphodolichol + Dolichol-20 (experimental data)
Dolichyl phosphate D-mannose+ = Dolichyl phosphate+ (experimental data; R06260)

Pathways
N-Glycan biosynthesis (map00510); protein glycosylation

Associated metabolites
Dolichyl phosphate D-mannose; Dolichol-20

Gene Ontology
Biological process: protein folding; GPI anchor biosynthetic process; dolichol-linked oligosaccharide biosynthetic process; post-translational protein modification; protein N-linked glycosylation via asparagine
Cellular component: endoplasmic reticulum membrane; intrinsic to endoplasmic reticulum membrane; integral to membrane
Molecular function: alpha-1,6-mannosyltransferase activity; dol-P-Man:Man(7)GlcNAc(2)-PP-Dol alpha-1,6-mannosyltransferase activity